Organism: Homo sapiens
Source: UniProt tissue, tissue

Members (5):
- GFRA4, ITGA11, PCBP1, TMUB1, VSIG2

Category: Thyroid glands